MNXR192779: reaction in the MetaNetX namespace

Reaction: 2 acetyl-CoA (MNXM1104266) + Heptaprenylglycerol (MNXM1130101) = Diacetylheptaprenylglycerol (MNXM1130102) + 2 CoA (MNXM727276)
Mass and charge balanced.
Compounds:
- acetyl-CoA (MNXM1104266; chebi:57288), C23H34N7O17P3S, charge -4, SMILES CC(=O)SCCNC(=O)CCNC(=O)[C@H](O)C(C)(C)COP(=O)([O-])OP(=O)([O-])OC[C@H]1O[C@@H](N2C=NC3=C2N=CN=C3N)[C@H](O)[C@@H]1OP(=O)([O-])[O-]
- Heptaprenylglycerol (MNXM1130101; keggC:C22341), C38H64O3, charge 0, SMILES CC(C)=CCC/C(C)=C/CC/C(C)=C/CC/C(C)=C/CC/C(C)=C/CC/C(C)=C/CC/C(C)=C/COCC(O)CO
- Diacetylheptaprenylglycerol (MNXM1130102; keggC:C22342), C42H68O5, charge 0, SMILES CC(=O)OCC(COC/C=C(\C)CC/C=C(\C)CC/C=C(\C)CC/C=C(\C)CC/C=C(\C)CC/C=C(\C)CCC=C(C)C)OC(C)=O
- CoA (MNXM727276; chebi:57287), C21H32N7O16P3S, charge -4, SMILES CC(C)(COP(=O)([O-])OP(=O)([O-])OC[C@H]1O[C@@H](N2C=NC3=C2N=CN=C3N)[C@H](O)[C@@H]1OP(=O)([O-])[O-])[C@@H](O)C(=O)NCCC(=O)NCCS
EC numbers: 2.3.1.-

The same reaction in each source database:
- KEGG R12701: Heptaprenylglycerol + 2 Acetyl-CoA <=> Diacetylheptaprenylglycerol + 2 CoA
